Reaction: H2O + Furopenem <-> Substituted beta-amino acid (SABIO-RK)

Enterobacter cloacae: beta-lactamase (EC 3.5.2.6).
  H2O + Furopenem => Substituted beta-amino acid; rate law Inhibition; 30 °C; Ki(Furopenem) 6.9e-07 M
Escherichia coli: beta-lactamase (EC 3.5.2.6).
  H2O + Furopenem => Substituted beta-amino acid; rate law Inhibition; 30 °C; Ki(Furopenem) 5.8e-06 M
  Furopenem + H2O => Substituted beta-amino acid; rate law Inhibition; 30 °C; Ki(Furopenem) 1.4e-06 M
  Furopenem + H2O => Substituted beta-amino acid; rate law Inhibition; 30 °C; Ki(Furopenem) 5.2e-05 M
Escherichia coli: beta-lactamase (EC 3.5.2.6). Source: Antimicrobial activity of DU-6681a, a parent compound of novel oral carbapenem DZ-2640 (PMID 9174181).
  H2O + Furopenem => Substituted beta-amino acid; rate law Inhibition; 30 °C; Ki(Furopenem) 1.9e-07 M
  Furopenem + H2O => Substituted beta-amino acid; rate law Michaelis-Menten; 30 °C; Km(Furopenem) 0.00036 M, concentration(Furopenem) 0.0001 M, Ki(Furopenem) 2.7e-06 M
Klebsiella pneumoniae: beta-lactamase (EC 3.5.2.6). Source: Antimicrobial activity of DU-6681a, a parent compound of novel oral carbapenem DZ-2640 (PMID 9174181).
  H2O + Furopenem => Substituted beta-amino acid; rate law Inhibition; 30 °C; Ki(Furopenem) 2.8e-05 M
Proteus vulgaris: beta-lactamase (EC 3.5.2.6). Source: Antimicrobial activity of DU-6681a, a parent compound of novel oral carbapenem DZ-2640 (PMID 9174181).
  H2O + Furopenem => Substituted beta-amino acid; rate law Inhibition; 30 °C; Ki(Furopenem) 1.8e-06 M
Pseudomonas aeruginosa: beta-lactamase (EC 3.5.2.6). Source: Antimicrobial activity of DU-6681a, a parent compound of novel oral carbapenem DZ-2640 (PMID 9174181).
  H2O + Furopenem => Substituted beta-amino acid; rate law Inhibition; 30 °C; Ki(Furopenem) 3.5e-07 M
Stenotrophomonas maltophilia: beta-lactamase (EC 3.5.2.6).
  H2O + Furopenem => Substituted beta-amino acid; rate law Michaelis-Menten; 30 °C; Km(Furopenem) 6.7e-05 M, concentration(Furopenem) 0.0001 M